Text mining of the figure suggests these Homo sapiens genes: BOC, JBS, DCC, CAT

Paper: PMC8251939
Pathway figure: Design and Synthesis of New Withaferin A Inspired Hedgehog Pathway Inhibitors
